A KEGG ortholog group

## Pathways
* Quorum sensing (map02024)
* Biofilm formation - Vibrio cholerae (map05111)

This ortholog is CAI-1 autoinducer synthase.
KEGG ortholog K10915
Symbol: cqsA
EC: 2.3.-.-

## Cross-references
* COG: COG0156

## References
* Miller MB et al. Parallel quorum sensing systems converge to regulate virulence in Vibrio cholerae. Cell 110:303-14 (2002) doi:10.1016/S0092-8674(02)00829-2
